OptFlux repository model iLC915: Terpenoid backbone biosynthesis
Organism: Komagataella phaffii GS115
11 reactions and 11 genes.

- (S)-3-Hydroxy-3-methylglutaryl-CoA_C27H44N7O20P3S + 2 NADPH_C21H30N7O17P3 + 2 H+_H -> (R)-Mevalonate_C6H12O4 + CoA_C21H36N7O16P3S + 2 NADP+_C21H29N7O17P3 in the cytoplasm. (R)-Mevalonate:NADP+ oxidoreductase (CoA acylating), encoded by PAS_chr2-2_0230.
- (R)-Mevalonate_C6H12O4 + ATP_C10H16N5O13P3 -> ADP_C10H15N5O10P2 + (R)-5-Phosphomevalonate_C6H13O7P in the cytoplasm. ATP:(R)-mevalonate 5-phosphotransferase, encoded by PAS_chr1-3_0187.
- (R)-5-Phosphomevalonate_C6H13O7P + ATP_C10H16N5O13P3 -> ADP_C10H15N5O10P2 + (R)-5-Diphosphomevalonate_C6H14O10P2 in the cytoplasm. ATP:(R)-5-phosphomevalonate phosphotransferase, encoded by PAS_chr2-2_0318.
- (R)-5-Diphosphomevalonate_C6H14O10P2 + ATP_C10H16N5O13P3 -> ADP_C10H15N5O10P2 + Orthophosphate_H3PO4 + CO2_CO2 + Isopentenyl diphosphate_C5H12O7P2 in the cytoplasm. ATP:(R)-5-diphosphomevalonate carboxy-lyase (adding ATP;, encoded by PAS_chr1-4_0003.
- Isopentenyl diphosphate_C5H12O7P2 -> Dimethylallyl diphosphate_C5H12O7P2 in the cytoplasm. Isopentenyl-diphosphate delta3-delta2-isomerase, encoded by PAS_chr1-4_0429.
- Dimethylallyl diphosphate_C5H12O7P2 + Isopentenyl diphosphate_C5H12O7P2 -> Diphosphate_P2H4O7 + Geranyl diphosphate_C10H20O7P2 in the cytoplasm. Dimethylallyl-diphosphate:isopentenyl-diphosphate, encoded by PAS_chr1-4_0314 or PAS_chr3_1007.
- Geranyl diphosphate_C10H20O7P2 + Isopentenyl diphosphate_C5H12O7P2 -> Diphosphate_P2H4O7 + trans,trans-Farnesyl diphosphate_C15H28O7P2 in the cytoplasm. Geranyl-diphosphate:isopentenyl-diphosphate geranyltrans-transferase, encoded by PAS_chr1-4_0314 or PAS_chr3_1007.
- trans,trans-Farnesyl diphosphate_C15H28O7P2 + 14 Isopentenyl diphosphate_C5H12O7P2 -> Dehydrodolichol diphosphate + 14 Diphosphate_P2H4O7 in the cytoplasm. Farnesyl diphosphate:Isopentenyl diphosphate farnesyl cistransferase, encoded by PAS_chr4_0818 or PAS_chr1-1_0424.
- Dehydrodolichol diphosphate <-> Dolichyl diphosphate in the cytoplasm. Dehydrodolichol diphosphate, no gene assigned.
- trans,trans-Farnesyl diphosphate_C15H28O7P2 + Isopentenyl diphosphate_C5H12O7P2 -> Diphosphate_P2H4O7 + Geranylgeranyl diphosphate_C20H36O7P2 in the cytoplasm. trans,trans-Farnesyl-diphosphate:isopentenyl-diphosphate, encoded by PAS_chr3_1007.
- Geranylgeranyl diphosphate_C20H36O7P2 + 2 Isopentenyl diphosphate_C5H12O7P2 -> 2 Diphosphate_P2H4O7 + all-trans-Hexaprenyl diphosphate_C30H52O7P2 in the cytoplasm. Coq1, encoded by PAS_chr3_0291 or PAS_chr4_0819.

Genes: PAS_chr2-2_0230, PAS_chr1-4_0429, PAS_chr2-2_0318, PAS_chr1-4_0003, PAS_chr3_0291, PAS_chr4_0819, PAS_chr1-4_0314, PAS_chr3_1007, PAS_chr1-3_0187, PAS_chr4_0818, PAS_chr1-1_0424